ALOX12 (Polyunsaturated fatty acid lipoxygenase ALOX12, P18054), Homo sapiens
============================================================

Lipid metabolism enzyme curated in SwissLipids (SLP:000000670). Curated reactions: 18.

- O2 + (5Z,8Z,11Z,14Z)-eicosatetraenoate => 12(S)-HPETE [RHEA:10429]
- 1 O2 + 2 H2O + 2 Leukotriene A4 => 2 Lipoxin A4 [RHEA:48585]
- 1 O2 + 2 Leukotriene A4 + 2 H2O => 2 Lipoxin B4 [RHEA:48589]
- O2 + (8Z,11Z,14Z)-eicosatrienoate => (12S)-hydroperoxy-(8Z,10E,14Z)-eicosatrienoate [RHEA:41329]
- (5Z,8Z,11Z,14Z,17Z)-eicosapentaenoate + O2 => (12S)-hydroperoxy-(5Z,8Z,10E,14Z-17Z)-eicosapentaenoate [RHEA:48705]
- O2 + (4Z,7Z,10Z,13Z,16Z,19Z)-docosahexaenoate => (14S)-hydroperoxy-(4Z,7Z,10Z,12E,16Z,19Z)-docosahexaenoate [RHEA:41333]
- N-(5Z,8Z,11Z,14Z)-eicosatetraenoyl-taurine + O2 => N-(15S)-hydroperoxy-(5Z,8Z,11Z,13E)-eicosatetraenoyl-taurine [RHEA:50157]
- O2 + N-(5Z,8Z,11Z,14Z)-eicosatetraenoyl-taurine => N-(12S)-hydroperoxy-(5Z,8Z,10E,14Z)-eicosatetraenoyl-taurine [RHEA:50161]
- N-arachidonoylglycinate + O2 => N-12-(S)-hydroperoxy-(5Z,8Z,10E,14Z)-eicosatetraenoyl-glycine [RHEA:50169]
- O2 + N-arachidonoylglycinate => N-(15-S)-hydroperoxy-(5Z,8Z,11Z,13E)-eicosatetraenoyl-glycine [RHEA:50189]
- N-(5Z,8Z,11Z,14Z)-eicosatetraenoyl-gamma-aminobutanoate + O2 => N-(12-S)-hydroperoxy-(5Z,8Z,10E,14Z)-eicosatetraenoyl-gamma-aminobutanoate [RHEA:50177]
- O2 + N-(5Z,8Z,11Z,14Z)-eicosatetraenoyl-gamma-aminobutanoate => N-(15S)-hydroperoxy-(5Z,8Z,11Z,13E)-eicosatetraenoyl-gamma-aminobutanoate [RHEA:50181]
- O2 + (5Z,8Z,11Z,14Z)-eicosatetraenoate => 15(S)-HPETE [RHEA:16870]
- O2 + N-(5Z,8Z,11Z,14Z)-eicosatetraenoyl-alanine => N-(12S)-hydroperoxy-(5Z,8Z,10E,14Z)-eicosatetraenoyl-alanine [RHEA:50173]
- O2 + N-(5Z,8Z,11Z,14Z)-eicosatetraenoyl-alanine => N-(15S)-hydroperoxy-(5Z,8Z,11Z,13E)-eicosatetraenoyl-alanine [RHEA:50185]
- 1 (14S)-hydroperoxy-(4Z,7Z,10Z,12E,16Z,19Z)-docosahexaenoate => 1 (13S,14S)-epoxy-(4Z,7Z,9E,11E,16Z,19Z)-docosahexaenoate + 1 H2O [RHEA:53533]
- 7S-hydroperoxy-(4Z,8E,10Z,13Z,16Z,19Z)-docosahexaenoate + O2 => 7S,14S-dihydroperoxy-(4Z,8E,10Z,12E,16Z,19Z)-docosahexaenoate [RHEA:64725]
- 7S-hydroperoxy-(4Z,8E,10Z,13Z,16Z,19Z)-docosahexaenoate + O2 => 7S,17S-dihydroperoxy-(4Z,8E,10Z,13Z,15E,19Z)-docosahexaenoate [RHEA:64729]